MNXR203118: reaction in the MetaNetX namespace

Reaction: H(+) + triphosphate + thymidine = dTTP + H2O
Mass and charge balanced.
Compounds:
- H(+) (MNXM1; mnx:PROTON), H, charge 1, SMILES [H+]
- triphosphate (MNXM332; chebi:18036), O10P3, charge -5, SMILES O=P([O-])([O-])OP(=O)([O-])OP(=O)([O-])[O-]
- thymidine (MNXM420; chebi:17748), C10H14N2O5, charge 0, SMILES CC1=CN([C@H]2C[C@H](O)[C@@H](CO)O2)C(=O)NC1=O
- dTTP (MNXM394; chebi:37568), C10H13N2O14P3, charge -4, SMILES CC1=CN([C@H]2C[C@H](O)[C@@H](COP(=O)([O-])OP(=O)([O-])OP(=O)([O-])[O-])O2)C(=O)NC1=O
- H2O (WATER; mnx:WATER), H2O, charge 0, SMILES [H]O[H]

The same reaction in each source database:
- Rhea 80079: dTTP + H2O = thymidine + triphosphate + H(+)
